Reaction: CO2 (MNXM13) + succinate semialdehyde (MNXM172) + acetate (MNXM26) + NH4(+) (MNXM729302) = H(+) (MNXM1) + E-2-(acetamidomethylidene)succinate (MNXM819010) + 2 H2O (WATER)
Mass and charge balanced.

The same reaction in each source database:
- MetaCyc: E-2-(acetamidomethylidene)succinate + 2 H2O + H+ => succinate semialdehyde + acetate + CO2 + ammonium
- ModelSEED: 2 H2O + H+ + (2E)-2-(acetamidomethylene)succinate = CO2 + NH3 + Acetate + 4-Oxobutanoate
- VMH: h + 2 Water + 2-(Acetamidomethylene)succinate => Ammonium + Carbon dioxide + Acetate + Succinic semialdehyde

Names: 2-(acetamidomethylene)succinate hydrolase
EC numbers: 3.5.1.29 (2-(acetamidomethylene)succinate hydrolase)
Source identifiers: MetaCyc 3.5.1.29-RXN, ModelSEED rxn47852, VMH 2ACAMSUCCAH
MetaNetX MNXR147388
